# Depreotide (USAN/INN)
KEGG drug D03687

## Properties
Formula: C65H96N16O12S2
Exact mass: 1356.6835
Mol weight: 1357.69

## Efficacy
Diagnostic aid (contrast medium)

## Class
Hormonal agent
DG01588  Somatostatin receptor agonist

## Classification
Drug groups > Hormonal agent > DG01588  Somatostatin receptor agonist

## Comment
nuclear medicine imaging agent used in the detection and localization of somatostatin receptor expressing tumors

## Cross-references
CAS: 161982-62-3
PubChem: 47205883
LigandBox: D03687
